Organism: Pseudomonas putida KT2440
Source: RegPrecise 3
Regulator type: Transcription factor
Regulation mode: repressor
Size: 2 genes in 1 operons
Method: comparative genomics reconstruction; positions are relative to the first gene's start codon

Regulated operons:
Operon pydP-pydC
  Site: TCCTGTCAGTCCTGACAAGA at -266 (score 6.6)
  pydP (PP4035): Pyrimidine permease in reductive pathway
  pydC (PP4034): Beta-ureidopropionase (EC 3.5.1.6)

Regulon: RutR2 regulon
Biological process: Pyrimidine utilization
Effector: Uracil
Regulator family: TetR
Regulog: RutR2 - Pseudomonadaceae
